MNXR199946: reaction in the MetaNetX namespace

Reaction: demethoxysulfazecin (MNXM1559842) + a [SulM L-2,3-diaminopropanoate-carrier protein domain] (MNXM1563138) = a D-glutamyl-gamma-D-alanyl-N-sulfo-L-2,3-diaminopropanoyl-[SulM L-2,3-diaminopropanoate-carrier protein domain] (MNXM1562843)
Mass and charge balanced.
Compounds:
- demethoxysulfazecin (MNXM1559842; metacycM:CPD-25887), C11H17N4O8S, charge -1, SMILES C[C@@H](NC(=O)CC[C@@H]([NH3+])C(=O)[O-])C(=O)N[C@H]1CN(S(=O)(=O)[O-])C1=O
- a [SulM L-2,3-diaminopropanoate-carrier protein domain] (MNXM1563138; metacycM:SulM-NRPS-L-2-3-DAP-Domain), C14H25N3O8PS*2, charge -1, SMILES [*]N[C@@H](COP(=O)([O-])OCC(C)(C)[C@@H](O)C(=O)NCCC(=O)NCCS)C([*])=O
- a D-glutamyl-gamma-D-alanyl-N-sulfo-L-2,3-diaminopropanoyl-[SulM L-2,3-diaminopropanoate-carrier protein domain] (MNXM1562843; metacycM:D-Glu-gamma-L-Ala-Sulfo-DAP-SulM), C25H42N7O16PS2*2, charge -2, SMILES [*]N[C@@H](COP(=O)([O-])OCC(C)(C)[C@@H](O)C(=O)NCCC(=O)NCCSC(=O)[C@H](CNS(=O)(=O)[O-])NC(=O)[C@@H](C)NC(=O)CC[C@@H]([NH3+])C(=O)[O-])C([*])=O

The same reaction in each source database:
- MetaCyc RXN-23288: a D-glutamyl-gamma-D-alanyl-N-sulfo-L-2,3-diaminopropanoyl-[SulM L-2,3-diaminopropanoate-carrier protein domain] => demethoxysulfazecin + a [SulM L-2,3-diaminopropanoate-carrier protein domain]
